(S)-Malic acid = Fumaric acid + H2O ( Tyrosine metabolism )

Organism: Homo sapiens
Source: INOH (Pathway Commons 12) MI0020679

Steps:

1. Lyase process
Inputs: Fumaric acid + H2O
Outputs: (S)-Malic acid
Reversible.
Takes place in: cell
Catalyst: FH

Genes (1): FH